Sulfur metabolism in an organism that the file does not name
Subsystem of OptFlux repository model iWV1314, a genome-scale metabolic model of an organism that the file does not name. It holds 7 reactions and 7 genes.

- 5'-adenylyl sulfate_C10H14N5O10PS + ATP_C10H16N5O13P3 -> 3'-phospho-5'-adenylyl sulfate_C10H15N5O13P2S + ADP_C10H15N5O10P2 in the cytosol. Adenylylsulfate kinase (EC 2.7.1.25), encoded by AO090038000333.
- 3'-phospho-5'-adenylyl sulfate_C10H15N5O13P2S + thioredoxin dithiol_C6H9NO2S2R2 -> sulfite_H2O3S + thioredoxin disulfide_C6H7NO2S2R2 + adenosine 3',5'-bisphosphate_C10H15N5O10P2 in the cytosol. 3-phosphoadenosine-5-phosphosulfate reductase (EC 1.8.4.8), encoded by AO090020000347.
- sulfite_H2O3S + 3 NADPH_C21H30N7O17P3 -> 3 H2O_H2O + H2S_H2S + 3 NADP(+)_C21H28N7O17P3 in the cytosol. Sulfite reductase (NADPH) (EC 1.8.1.2), encoded by AO090012000271.
- H2O_H2O + oxygen + sulfite_H2O3S -> sulfate_H2O4S + hydrogen peroxide_H2O2 in the cytosol. Sulfite oxidase (EC 1.8.3.1), encoded by AO090102000277.
- H2O_H2O + oxygen + sulfite_H2O3S -> sulfate_H2O4S + hydrogen peroxide_H2O2 in the cytosol. Sulfite oxidase (EC 1.8.3.1), encoded by AO090020000232.
- sulfite_H2O3S + 3 NADPH_C21H30N7O17P3 -> 3 H2O_H2O + H2S_H2S + 3 NADP(+)_C21H28N7O17P3 in the cytosol. Sulfite reductase (NADPH) (EC 1.8.1.2), encoded by AO090005001313.
- sulfite_H2O3S + 3 NADPH_C21H30N7O17P3 -> 3 H2O_H2O + H2S_H2S + 3 NADP(+)_C21H28N7O17P3 in the cytosol. Sulfite reductase (NADPH) (EC 1.8.1.2), encoded by AO090001000571.